Pathway figure: Cell signaling regulation of endogenous H2S in the central nervous system
Paper: Potential for therapeutic use of hydrogen sulfide in oxidative stress-induced neurodegenerative diseases. Rubaiya Tabassum, et al. Int J Med Sci. 2019;16(10):1386-1396. PMC6818192, F3

Caption: Cell signaling regulation of endogenous H2S in the central nervous system. Physiologically, H2S is an important signaling molecule and regulate L and T type Ca2+ channel. As a key regulator of Ca2+signaling in neuron, the concentration of NaHSis increased.The activation of cAMP/PKA may open the Ca2+ channel initiates phosphorylation which helps to open several Ca2+ channels. Besides, champ/PKA pathway, cell signaling is mediated by MAPK, ERK, P13K, and PKC pathways. Abbreviations: NaHS, sodium hydrogen sulphide; cAMP, cyclic adenosine monophosphate; MAPK, mitogen activated protein kinase; PKA, protein kinase A; PKC, protein kinase C; ERK, extracellular regulatory kinase.
